Caption: The binding of all the components of the pathways to IQGAP1 facilitates sequential phosphorylation, leading to ERK or Akt activation. Pan et al () reveal that an Akt target FOXO1 also binds to IQGAP1. The binding of phosphorylated FOXO1 induces conformation changes, which in turn promote dissociation of Ras‐ERK pathway components from IQGAP1 scaffold. Cellular concentration of IQGAP1 appears to modulate the pathway switch. At higher concentration, IQGAP1 largely scaffolds the PI3K‐Akt pathway, whereas at lower concentration, IQGAP1 scaffold is utilized for the Ras‐ERK pathway. CHD, calponin homology domain; CC, coiled‐coil; WW, WW domain; IQ, IQ domain; GRD, GTPase‐activating protein‐related domain; PI4K, phosphatidylinositol 4‐kinase.
Paper: And Akt‐ion! IQGAP1 in control of signaling pathways. Suyong Choi, et al. EMBO J. 2017 Apr 13;36(8):967-969. PMC5391135, Figure 1
Pathway figure: And Akt‐ion! IQGAP1 in control of signaling pathways
